Transcriptome Profiling of the Theca Interna in Transition from Small to Large Antral Ovarian Follicles
Transcriptome Profiling of the Theca Interna in Transition from Small to Large Antral Ovarian Follicles. Nicholas Hatzirodos, et al. PLoS One. 2014;9(5):e97489. PMC4022581, F4

The networks were generated in IPA using triangle connectivity based on focus genes (those present in our data set) and built up according to the number of interactions between a single prospective gene and others in the existing network, and the number of interactions the prospective genes have outside this network with other genes as determined by IPA . Network A (score = 39), shows interactions between LTBP1, LTBP2, COL14A1 and TNXBI indicating extracellular matrix signalling and network B (score = 28), shows involvement of Wnt pathway members WNT2B and FRZB. Interactions between molecules, and the degree and direction of regulation are indicated with up- (red) or down-regulation (green) and increasing color intensity with degree of fold change.

Text mining of the figure suggests these Homo sapiens genes: COL14A1, TNXB, LTBP2, LTBP1, IGFBP3, FRZB, EPCAM, CD44, CDH3, PTPRE, CAV1, NTRK2, ANPEP, KLF6, LIPG, PLXDC2, IL26, TNF, CLDN11, IL20RA, TSPAN3, ATP1B3, IL10RB, CD276, SLC7A2, ICAM1, STOX1, UBC, BCL2, APBB1IP, NOSIP, EPHX1, TESC, AOX1, NAT2, WDFY4, ARNT2
